Reaction: H2O + 3beta-Hydroxyandrost-5-en-17-one 3-sulfate <-> Sulfate + 3beta-Hydroxyandrost-5-en-17-one (SABIO-RK)
Pathways: Metabolic pathways; Steroid hormone biosynthesis
KEGG Reaction: R03404